Caption: (A) DHA affects biological processes in cancer cells. (B) A model showing the role of DHA in EMT induced by platinum drugs.
Paper: Dihydroartemisinin inhibits EMT induced by platinum-based drugs via Akt–Snail pathway. Yuan Qin, et al. Oncotarget. 2017 Nov 28;8(61):103815-103827. PMC5732768, F6
Pathway figure: Dihydroartemisinin inhibits EMT induced by platinum-based drugs via Akt–Snail pathway
